Possible Homo sapiens genes, matched automatically to the figure's text: PDK1, TSC2, TSC1, MTOR, MDM2, RHEB, CDC42, BAD, RICTOR

Caption: . PI3K/Akt/mTOR pathway related to cancer onset and progression [].
Paper: Novel Cancer Chemotherapy Hits by Molecular Topology: Dual Akt and Beta-Catenin Inhibitors. Riccardo Zanni, et al. PLoS One. 2015;10(4):e0124244. PMC4409212, Fig 1
Pathway figure: Novel Cancer Chemotherapy Hits by Molecular Topology: Dual Akt and Beta-Catenin Inhibitors
